Ligand: Gdnf
Organism: Mus musculus
Protein name: Glial cell line-derived neurotrophic factor

Receptors in cell-cell communication lists:
Gfra1 (GDNF family receptor alpha-1): listed by Baccin 2020, Cain 2020, CellTalkDB, ConnectomeDB2025, Ding 2016, NicheNet v1, OmniPath ligrecextra, Skelly 2018, Yuzwa 2016; inferred from the human pair; stimulation; GrowthFactor; secreted ligand; curators' verdict: not expressed; PMID 10545102, 9482105, 9883723, 14514671, 10829012, 9407096, 9182803, 8674117, 11106404, 20473317, 31535977, 11544105
Gfra2 (GDNF family receptor alpha-2): listed by Baccin 2020, Cain 2020, CellTalkDB, ConnectomeDB2025, Ding 2016, NicheNet v1, OmniPath ligrecextra, Skelly 2018, Yuzwa 2016; inferred from the human pair; stimulation; GrowthFactor; secreted ligand; curators' verdict: not expressed; PMID 9407096, 9182803, 10829012, 9192898
Ret (Proto-oncogene tyrosine-protein kinase receptor Ret): listed by Baccin 2020, Cain 2020, CellTalkDB, ConnectomeDB2025, NicheNet v1, OmniPath ligrecextra, Skelly 2018, Yuzwa 2016; inferred from the human pair; stimulation; GrowthFactor; secreted ligand; curators' verdict: not expressed; PMID 8657282, 12953054, 14514671, 8674117, 9182803, 9482105, 22751117, 11106404, 31535977, 23429478, 25675305, 25684228, 23331499
Ednrb (Endothelin receptor type B): listed by Cain 2020, LIANA mouse consensus, OmniPath ligrecextra, Skelly 2018; PMID 32196115
Gfra3 (GDNF family receptor alpha-3): listed by CellTalkDB, LIANA mouse consensus, NicheNet v1, OmniPath ligrecextra; predicted; PMID 9407096, 9452475, 32196115
Slc44a5 (Choline transporter-like protein 5): listed by Cain 2020, OmniPath ligrecextra, Skelly 2018
Gfra1+Ret: listed by CellChatDB v2, LIANA mouse consensus; GDNF signalling; secreted signaling; PMID 11544105
Gfra4 (GDNF family receptor alpha-4): listed by CellTalkDB, NicheNet v1; predicted; PMID 9740802, 10860579
Ncam1 (Neural cell adhesion molecule 1): listed by ConnectomeDB2025, NicheNet v1; inferred from the human pair; predicted; PMID 12837245
Sdc3 (Syndecan-3): listed by CellTalkDB, ConnectomeDB2025; inferred from the human pair; PMID 21200028
Agtrap (Type-1 angiotensin II receptor-associated protein): listed by NicheNet v1; predicted
Gfra2+Ret: listed by LIANA mouse consensus
Pik3cb (Phosphatidylinositol 4,5-bisphosphate 3-kinase catalytic subunit beta isoform): listed by NicheNet v1; predicted
Sorl1 (Sortilin-related receptor): listed by CellTalkDB; PMID 21994944